Pathway figure: Cellular 11Beta-hydroxysteroid Dehydrogenase 1 on LPS-induced Inflammatory Responses in Synovial Cell Line, SW982
Paper: Effects of Cellular 11β-hydroxysteroid Dehydrogenase 1 on LPS-induced Inflammatory Responses in Synovial Cell Line, SW982. Young Sik Cho, et al. Immune Netw. 2017 Jun;17(3):171-178. PMC5484647, F6
Candidate Homo sapiens genes, from OCR of the figure and alias matching: TLR7, TLR8, TLR9, TLR4, TLR2, TLR5, TLR10, NFKB2, NFKB1, RELB, TLR3, TLR6, RELA, IRF6, TLR1, REL

Caption: . The schematic summary of cortisone-mediated suppression of inflammatory responses to LPS. LPS mediates inflammatory responses via NFκB signaling pathway. SW982 cells effectively converted cortisone to active cortisol, releasing it into the culture medium to act back on themselves in an autocrine manner.
